pyridafenthion
Homo sapiens, Comparative Toxicogenomics Database, MeSH C010418

Interactions in context:
- pyridafenthion binds to and results in increased activity of NR1I2 protein (PMID 21115097)
